Col6a1, AnxA2, Snap23, Vamp2 mouse PMID:24357721
Organism: Mus musculus
Type: Gene Ontology causal activity model

Activities:
1. activity of Col6a1 [direct assay: PMID 24357721]
   occurs in: intracellular vesicle [PMID 24357721]; fibroblast [PMID 24357721]
2. activity of Anxa2 [mutant phenotype: PMID 24357721]
   occurs in: fibroblast [PMID 24357721]
   is causally upstream of or within cell-matrix adhesion [mutant phenotype: PMID 24357721]
3. activity of Anxa2 [mutant phenotype: PMID 24357721]
   occurs in: bronchiole epithelium [PMID 24357721]
   is causally upstream of or within epithelial cell apoptotic process [mutant phenotype: PMID 24357721]
4. activity of Anxa2 [mutant phenotype: PMID 24357721]
   occurs in: bronchiole epithelium [PMID 24357721]
   is causally upstream of or within cell adhesion [mutant phenotype: PMID 24357721]
5. activity of Anxa2 [mutant phenotype: PMID 24357721]
   is causally upstream of or within response to activity [mutant phenotype: PMID 24357721]
6. activity of Col6a1 [mutant phenotype: PMID 24357721]
   is causally upstream of or within response to activity [mutant phenotype: PMID 24357721]
7. activity of Col6a1 [mutant phenotype: PMID 24357721]
   is causally upstream of or within lung development [mutant phenotype: PMID 24357721]
8. activity of Anxa2 [mutant phenotype: PMID 24357721]
   is causally upstream of or within lung development [mutant phenotype: PMID 24357721]
9. protein binding, enabled by Col6a1 [physical interaction: PMID 24357721]
10. protein binding, enabled by Anxa2 [physical interaction: PMID 24357721]
11. protein binding, enabled by Snap23 [physical interaction: PMID 24357721]
12. protein binding, enabled by Vamp2 [physical interaction: PMID 24357721]

Gene products: Anxa2, Col6a1, Snap23, Vamp2